sodium arsenite (part 45 of 66)
Homo sapiens, Comparative Toxicogenomics Database, MeSH C017947

- [sodium arsenite results in increased abundance of Arsenic] which results in decreased expression of TBC1D3C mRNA (PMID 39836092)
- [sodium arsenite results in increased abundance of Arsenic] which results in decreased expression of TBC1D3E mRNA (PMID 39836092)
- [sodium arsenite results in increased abundance of Arsenic] which results in decreased expression of TBC1D3G mRNA (PMID 39836092)
- [sodium arsenite results in increased abundance of Arsenic] which results in decreased expression of TBC1D3L mRNA (PMID 39836092)
- [[sodium arsenite results in increased abundance of Arsenic] co-treated with [manganese chloride results in increased abundance of Manganese]] results in decreased expression of TBC1D4 mRNA (PMID 39836092)
- [sodium arsenite results in increased abundance of Arsenic] which results in decreased expression of TBC1D4 mRNA (PMID 39836092)
- [sodium arsenite results in increased abundance of Arsenic] which results in decreased expression of TBC1D5 mRNA (PMID 39836092)
- [[sodium arsenite results in increased abundance of Arsenic] co-treated with [manganese chloride results in increased abundance of Manganese]] results in decreased expression of TBC1D7 mRNA (PMID 39836092)
- [[sodium arsenite results in increased abundance of Arsenic] co-treated with [manganese chloride results in increased abundance of Manganese]] results in decreased expression of TBC1D9B mRNA (PMID 39836092)
- [sodium arsenite results in increased abundance of Arsenic] which results in decreased expression of TBC1D9B mRNA (PMID 39836092)
- [[sodium arsenite results in increased abundance of Arsenic] co-treated with [manganese chloride results in increased abundance of Manganese]] results in increased expression of TBCA mRNA (PMID 39836092)
- [sodium arsenite results in increased abundance of Arsenic] which results in increased expression of TBCA mRNA (PMID 39836092)
- [sodium arsenite results in increased abundance of Arsenic] which results in increased expression of TBCD mRNA (PMID 39836092)
- [[sodium arsenite results in increased abundance of Arsenic] co-treated with [manganese chloride results in increased abundance of Manganese]] results in increased expression of TBCE mRNA (PMID 39836092)
- [[sodium arsenite results in increased abundance of Arsenic] co-treated with [manganese chloride results in increased abundance of Manganese]] results in increased expression of TBK1 mRNA (PMID 39836092)
- [sodium arsenite results in increased abundance of Arsenic] which results in increased expression of TBK1 mRNA (PMID 39836092)
- [[sodium arsenite results in increased abundance of Arsenic] co-treated with [manganese chloride results in increased abundance of Manganese]] results in decreased expression of TBL1XR1 mRNA (PMID 39836092)
- [[sodium arsenite results in increased abundance of Arsenic] co-treated with [manganese chloride results in increased abundance of Manganese]] results in increased expression of TBPL1 mRNA (PMID 39836092)
- [sodium arsenite results in increased abundance of Arsenic] which results in increased expression of TBPL1 mRNA (PMID 39836092)
- [[sodium arsenite results in increased abundance of Arsenic] co-treated with [manganese chloride results in increased abundance of Manganese]] results in increased expression of TBX2 mRNA (PMID 39836092)
- [sodium arsenite results in increased abundance of Arsenic] which results in increased expression of TBX2 mRNA (PMID 39836092)
- monoisoamyl-2,3-dimercaptosuccinate inhibits the reaction [sodium arsenite results in decreased expression of TBXT mRNA] (PMID 19615344)
- [sodium arsenite results in increased abundance of Arsenic] which results in increased expression of TCEA1 mRNA (PMID 39836092)
- [sodium arsenite co-treated with Tretinoin] results in decreased expression of TCEAL3 protein (PMID 39571964)
- [sodium arsenite co-treated with lead acetate] results in increased expression of TCEAL7 protein (PMID 38072110)
- [sodium arsenite results in increased abundance of Arsenic] which results in increased expression of TCERG1 mRNA (PMID 39836092)
- [[sodium arsenite results in increased abundance of Arsenic] co-treated with [manganese chloride results in increased abundance of Manganese]] results in decreased expression of TCF19 mRNA (PMID 39836092)
- [sodium arsenite results in increased abundance of Arsenic] which results in decreased expression of TCF19 mRNA (PMID 39836092)
- [[sodium arsenite results in increased abundance of Arsenic] co-treated with [manganese chloride results in increased abundance of Manganese]] results in decreased expression of TCF25 mRNA (PMID 39836092)
- [sodium arsenite results in increased abundance of Arsenic] which results in decreased expression of TCF25 mRNA (PMID 39836092)
- [[sodium arsenite results in increased abundance of Arsenic] co-treated with [manganese chloride results in increased abundance of Manganese]] results in decreased expression of TCF4 mRNA (PMID 39836092)
- [[sodium arsenite results in increased abundance of Arsenic] co-treated with [manganese chloride results in increased abundance of Manganese]] results in decreased expression of TCF7L1 mRNA (PMID 39836092)
- [sodium arsenite results in increased abundance of Arsenic] which results in decreased expression of TCFL5 mRNA (PMID 39836092)
- [sodium arsenite results in increased abundance of Arsenic] which results in decreased expression of TCTN1 mRNA (PMID 39836092)
- Ascorbic Acid inhibits the reaction [sodium arsenite results in decreased expression of TDG protein] (PMID 33388378)
- [[sodium arsenite results in increased abundance of Arsenic] co-treated with [manganese chloride results in increased abundance of Manganese]] results in increased expression of TDG mRNA (PMID 39836092)
- TET1 protein inhibits the reaction [sodium arsenite results in decreased expression of TDG protein] (PMID 33388378)
- TET2 protein inhibits the reaction [sodium arsenite results in decreased expression of TDG protein] (PMID 33388378)
- [sodium arsenite results in increased abundance of Arsenic] which results in increased expression of TDP1 mRNA (PMID 39836092)
- [[sodium arsenite results in increased abundance of Arsenic] co-treated with [manganese chloride results in increased abundance of Manganese]] results in decreased expression of TDRD3 mRNA (PMID 39836092)
- [[sodium arsenite results in increased abundance of Arsenic] co-treated with [manganese chloride results in increased abundance of Manganese]] results in increased expression of TDRD7 mRNA (PMID 39836092)
- [sodium arsenite results in increased abundance of Arsenic] which results in increased expression of TDRD7 mRNA (PMID 39836092)
- [[sodium arsenite results in increased abundance of Arsenic] co-treated with [manganese chloride results in increased abundance of Manganese]] results in increased expression of TDRP mRNA (PMID 39836092)
- [sodium arsenite results in increased abundance of Arsenic] which results in increased expression of TDRP mRNA (PMID 39836092)
- [sodium arsenite results in increased abundance of Arsenic] which results in decreased expression of TEAD2 mRNA (PMID 39836092)
- [sodium arsenite results in increased abundance of Arsenic] which results in decreased expression of TEAD4 mRNA (PMID 39836092)
- [[sodium arsenite results in increased abundance of Arsenic] co-treated with [manganese chloride results in increased abundance of Manganese]] results in decreased expression of TEDC1 mRNA (PMID 39836092)
- [[sodium arsenite results in increased abundance of Arsenic] co-treated with [manganese chloride results in increased abundance of Manganese]] results in decreased expression of TENM2 mRNA (PMID 39836092)
- [sodium arsenite results in increased abundance of Arsenic] which results in decreased expression of TENM2 mRNA (PMID 39836092)
- [[sodium arsenite results in increased abundance of Arsenic] co-treated with [manganese chloride results in increased abundance of Manganese]] results in decreased expression of TENM3 mRNA (PMID 39836092)
- [sodium arsenite results in increased abundance of Arsenic] which results in decreased expression of TENM3 mRNA (PMID 39836092)
- [sodium arsenite results in increased abundance of Arsenic] which results in increased expression of TERF2IP mRNA (PMID 39836092)
- Ascorbic Acid inhibits the reaction [sodium arsenite results in decreased expression of TET1 protein] (PMID 33388378)
- [[sodium arsenite results in increased abundance of Arsenic] co-treated with [manganese chloride results in increased abundance of Manganese]] results in decreased expression of TET1 mRNA (PMID 39836092)
- [sodium arsenite results in increased abundance of Arsenic] which results in decreased expression of TET1 mRNA (PMID 39836092)
- TET1 protein inhibits the reaction [sodium arsenite results in decreased expression of TET2 protein] (PMID 33388378)
- TET2 protein inhibits the reaction [sodium arsenite results in decreased expression of TET1 protein] (PMID 33388378)
- Ascorbic Acid inhibits the reaction [sodium arsenite results in decreased expression of TET2 protein] (PMID 33388378)
- Ascorbic Acid inhibits the reaction [sodium arsenite results in decreased stability of TET2 protein] (PMID 38185084)
- [sodium arsenite results in increased abundance of Arsenic] which results in decreased expression of TEX2 mRNA (PMID 39836092)
- [[sodium arsenite results in increased abundance of Arsenic] co-treated with [manganese chloride results in increased abundance of Manganese]] results in increased expression of TFAP4 mRNA (PMID 39836092)
- [sodium arsenite results in increased abundance of Arsenic] which results in increased expression of TFB2M mRNA (PMID 39836092)
- [sodium arsenite results in increased abundance of Arsenic] which results in decreased expression of TFDP1 mRNA (PMID 39836092)
- Acetylcysteine inhibits the reaction [sodium arsenite results in decreased phosphorylation of and affects the localization of TFE3 protein] (PMID 29945972)
- Okadaic Acid inhibits the reaction [sodium arsenite results in decreased phosphorylation of and affects the localization of TFE3 protein] (PMID 29945972)
- sodium arsenite results in decreased phosphorylation of and affects the localization of TFE3 protein (PMID 29945972)
- Acetylcysteine inhibits the reaction [sodium arsenite results in decreased phosphorylation of TFEB protein] (PMID 29945972)
- [Curcumin co-treated with sodium arsenite] promotes the reaction TFEB protein (PMID 34758851)
- Okadaic Acid inhibits the reaction [sodium arsenite results in decreased phosphorylation of TFEB protein] (PMID 29945972)
- Sirolimus inhibits the reaction [sodium arsenite results in increased phosphorylation of and results in decreased expression of TFEB protein] (PMID 38574842)
- sodium arsenite results in increased phosphorylation of and results in decreased expression of TFEB protein (PMID 38574842)
- [sodium arsenite results in increased abundance of Arsenic] which results in increased expression of TFPI mRNA (PMID 39836092)
- [[sodium arsenite results in increased abundance of Arsenic] co-treated with [manganese chloride results in increased abundance of Manganese]] results in increased expression of TFPI2 mRNA (PMID 39836092)
- [sodium arsenite results in increased abundance of Arsenic] which results in increased expression of TFPI2 mRNA (PMID 39836092)
- [[sodium arsenite results in increased abundance of Arsenic] co-treated with [manganese chloride results in increased abundance of Manganese]] results in increased expression of TFRC mRNA (PMID 39836092)
- [sodium arsenite results in increased abundance of Arsenic] which results in increased expression of TFRC mRNA (PMID 39836092)
- sodium arsenite results in increased expression of and results in increased stability of TGFA mRNA (PMID 8917704)
- 2-(2-amino-3-methoxyphenyl)-4H-1-benzopyran-4-one inhibits the reaction [sodium arsenite results in increased expression of TGFB1 mRNA] (PMID 35142421)
- 2-(2-amino-3-methoxyphenyl)-4H-1-benzopyran-4-one inhibits the reaction [sodium arsenite results in increased expression of TGFB1 protein] (PMID 35142421)
- Calcitriol inhibits the reaction [sodium arsenite results in increased expression of TGFB1 protein] (PMID 37968493)
- HTS 466284 inhibits the reaction [sodium arsenite results in increased expression of TGFB1 mRNA] (PMID 35142421)
- HTS 466284 inhibits the reaction [sodium arsenite results in increased expression of TGFB1 protein] (PMID 35142421)
- oxymatrine inhibits the reaction [sodium arsenite results in increased secretion of TGFB1 protein] (PMID 33241020)
- Pertussis Toxin inhibits the reaction [sodium arsenite results in decreased expression of TGFB1 mRNA] (PMID 19349368)
- RTKI cpd inhibits the reaction [sodium arsenite results in increased expression of TGFB1 protein] (PMID 35850069)
- [sodium arsenite co-treated with monomethylarsonic acid co-treated with Cacodylic Acid] affects the expression of TGFB1 mRNA (PMID 23192986)
- [sodium arsenite results in increased abundance of Arsenic] promotes the reaction [2,2',4,4'-tetrabromodiphenyl ether results in increased expression of TGFB1 mRNA] (PMID 39922519)
- [sodium arsenite results in increased abundance of Arsenic] which results in increased expression of TGFB1 mRNA (PMID 39922519)
- TGFB1 protein promotes the reaction [sodium arsenite results in increased expression of TGFB1 mRNA] (PMID 35142421, 35142421)
- VDR protein affects the reaction [sodium arsenite results in increased expression of TGFB1 protein] (PMID 37968493)
- [sodium arsenite co-treated with Cadmium Chloride co-treated with chromic oxide co-treated with chromous chloride co-treated with lead acetate] results in decreased expression of TGFB2 mRNA (PMID 12634122)
- Acetylcysteine inhibits the reaction [[Cadmium Chloride co-treated with sodium arsenite] results in increased expression of and results in increased secretion of TGFB3 protein] (PMID 29408318)
- Acetylcysteine inhibits the reaction [[Cadmium Chloride co-treated with sodium arsenite] results in increased expression of TGFB3 mRNA] (PMID 29408318)
- [Cadmium Chloride co-treated with sodium arsenite] results in increased expression of and results in increased secretion of TGFB3 protein (PMID 29408318)
- [Cadmium Chloride co-treated with sodium arsenite] results in increased expression of TGFB3 mRNA (PMID 29408318)
- [sodium arsenite results in increased abundance of Arsenic] which results in decreased expression of TGFBI mRNA (PMID 39836092)
- Acetylcysteine inhibits the reaction [[Cadmium Chloride co-treated with sodium arsenite] results in increased expression of TGFBR1 mRNA] (PMID 29408318)
- [Cadmium Chloride co-treated with sodium arsenite] results in increased expression of TGFBR1 mRNA (PMID 29408318)
- [[sodium arsenite results in increased abundance of Arsenic] co-treated with [manganese chloride results in increased abundance of Manganese]] results in increased expression of TGIF2 mRNA (PMID 39836092)
- [sodium arsenite results in increased abundance of Arsenic] which results in increased expression of TGIF2-RAB5IF mRNA (PMID 39836092)
- [Hydrocortisone co-treated with sodium arsenite] results in increased expression of TGM1 mRNA (PMID 11485391)
- sodium arsenite inhibits the reaction [Hydrocortisone results in increased expression of TGM1 mRNA] (PMID 11485391)
- [sodium arsenite results in increased abundance of arsenite] which results in decreased expression of TGM1 mRNA (PMID 32076005)
- [[sodium arsenite results in increased abundance of Arsenic] co-treated with [manganese chloride results in increased abundance of Manganese]] results in increased expression of TGM2 mRNA (PMID 39836092)
- [sodium arsenite results in increased abundance of Arsenic] which results in increased expression of TGM2 mRNA (PMID 39836092)
- [sodium arsenite results in increased abundance of Arsenic] which results in decreased expression of TGS1 mRNA (PMID 39836092)
- sodium arsenite results in increased expression of and affects the splicing of THAP3 mRNA (PMID 25879800)
- [sodium arsenite co-treated with dimethylarsine analog co-treated with methylarsine analog] affects the expression of THBD mRNA (PMID 25873331)
- [sodium arsenite co-treated with monomethylarsonic acid co-treated with Cacodylic Acid] affects the expression of THBD mRNA (PMID 23192986)
- [sodium arsenite results in increased abundance of arsenite] which results in decreased expression of THBS2 mRNA (PMID 38630284)
- [[sodium arsenite results in increased abundance of Arsenic] co-treated with [manganese chloride results in increased abundance of Manganese]] results in decreased expression of THBS3 mRNA (PMID 39836092)
- [sodium arsenite results in increased abundance of Arsenic] which results in decreased expression of THBS3 mRNA (PMID 39836092)
- [sodium arsenite results in increased abundance of Arsenic] which results in decreased expression of THG1L mRNA (PMID 39836092)
- [sodium arsenite results in increased abundance of Arsenic] which results in increased expression of THOC7 mRNA (PMID 39836092)
- [sodium arsenite results in increased abundance of Arsenic] which results in decreased expression of THSD1 mRNA (PMID 39836092)
- [sodium arsenite co-treated with lead acetate] results in decreased expression of THUMPD3 protein (PMID 38072110)
- [[sodium arsenite results in increased abundance of Arsenic] co-treated with [manganese chloride results in increased abundance of Manganese]] results in decreased expression of THUMPD3-AS1 mRNA (PMID 39836092)
- [sodium arsenite results in increased abundance of Arsenic] which results in decreased expression of THUMPD3-AS1 mRNA (PMID 39836092)
- [sodium arsenite co-treated with Tretinoin] results in increased expression of THY1 protein (PMID 39571964)
- [[sodium arsenite results in increased abundance of Arsenic] co-treated with [manganese chloride results in increased abundance of Manganese]] results in decreased expression of TIA1 mRNA (PMID 39836092)
- [sodium arsenite results in increased abundance of Arsenic] which results in decreased expression of TIA1 mRNA (PMID 39836092)
- [[sodium arsenite results in increased abundance of Arsenic] co-treated with [manganese chloride results in increased abundance of Manganese]] results in decreased expression of TIAL1 mRNA (PMID 39836092)
- [sodium arsenite results in increased abundance of Arsenic] which results in decreased expression of TIAL1 mRNA (PMID 39836092)
- [sodium arsenite results in increased abundance of Arsenic] which results in decreased expression of TIAM1 mRNA (PMID 39836092)
- [[sodium arsenite results in increased abundance of Arsenic] co-treated with [manganese chloride results in increased abundance of Manganese]] results in decreased expression of TIAM2 mRNA (PMID 39836092)
- [sodium arsenite results in increased abundance of Arsenic] which results in decreased expression of TIAM2 mRNA (PMID 39836092)
- sodium arsenite results in increased expression of and affects the splicing of TICAM1 mRNA (PMID 25879800)
- [sodium arsenite results in increased abundance of Arsenic] which results in decreased expression of TICRR mRNA (PMID 39836092)
- [[sodium arsenite results in increased abundance of Arsenic] co-treated with [manganese chloride results in increased abundance of Manganese]] results in increased expression of TIGAR mRNA (PMID 39836092)
- [sodium arsenite results in increased abundance of Arsenic] which results in increased expression of TIGAR mRNA (PMID 39836092)
- [[sodium arsenite results in increased abundance of Arsenic] co-treated with [manganese chloride results in increased abundance of Manganese]] results in decreased expression of TIMELESS mRNA (PMID 39836092)
- [sodium arsenite results in increased abundance of Arsenic] which results in decreased expression of TIMELESS mRNA (PMID 39836092)
- [sodium arsenite results in increased abundance of Arsenic] which results in increased expression of TIMM10 mRNA (PMID 39836092)
- [[sodium arsenite results in increased abundance of Arsenic] co-treated with [manganese chloride results in increased abundance of Manganese]] results in increased expression of TIMM17A mRNA (PMID 39836092)
- [sodium arsenite results in increased abundance of Arsenic] which results in decreased expression of TIMM23B mRNA (PMID 39836092)
- [[sodium arsenite results in increased abundance of Arsenic] co-treated with [manganese chloride results in increased abundance of Manganese]] results in increased expression of TIMM29 mRNA (PMID 39836092)
- [[sodium arsenite results in increased abundance of Arsenic] co-treated with [manganese chloride results in increased abundance of Manganese]] results in increased expression of TIMM44 mRNA (PMID 39836092)
- [sodium arsenite results in increased abundance of Arsenic] which results in increased expression of TIMM44 mRNA (PMID 39836092)
- [[sodium arsenite results in increased abundance of Arsenic] co-treated with [manganese chloride results in increased abundance of Manganese]] results in increased expression of TIMP1 mRNA (PMID 39836092)
- [sodium arsenite results in increased abundance of Arsenic] which results in increased expression of TIMP1 mRNA (PMID 39836092)
- [sodium arsenite results in increased abundance of Arsenic] which results in decreased expression of TINF2 mRNA (PMID 39836092)
- [[sodium arsenite results in increased abundance of Arsenic] co-treated with [manganese chloride results in increased abundance of Manganese]] results in decreased expression of TIPARP mRNA (PMID 39836092)
- [[sodium arsenite results in increased abundance of Arsenic] co-treated with [manganese chloride results in increased abundance of Manganese]] results in increased expression of TIPIN mRNA (PMID 39836092)
- [sodium arsenite results in increased abundance of Arsenic] which results in increased expression of TIPIN mRNA (PMID 39836092)
- [[sodium arsenite results in increased abundance of Arsenic] co-treated with [manganese chloride results in increased abundance of Manganese]] results in increased expression of TIPRL mRNA (PMID 39836092)
- [sodium arsenite results in increased abundance of Arsenic] which results in increased expression of TIPRL mRNA (PMID 39836092)
- ferulic acid inhibits the reaction [[sodium arsenite results in increased abundance of Arsenic] which results in decreased expression of TJP1 protein] (PMID 38881217)
- [sodium arsenite results in increased abundance of Arsenic] which results in decreased expression of TJP1 protein (PMID 38881217)
- [[sodium arsenite results in increased abundance of Arsenic] co-treated with [manganese chloride results in increased abundance of Manganese]] results in decreased expression of TK1 mRNA (PMID 39836092)
- [sodium arsenite results in increased abundance of Arsenic] which results in decreased expression of TK1 mRNA (PMID 39836092)
- [[sodium arsenite results in increased abundance of Arsenic] co-treated with [manganese chloride results in increased abundance of Manganese]] results in decreased expression of TKFC mRNA (PMID 39836092)
- [[sodium arsenite results in increased abundance of Arsenic] co-treated with [manganese chloride results in increased abundance of Manganese]] results in increased expression of TKT mRNA (PMID 39836092)
- [sodium arsenite results in increased abundance of Arsenic] which results in increased expression of TKT mRNA (PMID 39836092)
- [sodium arsenite results in increased abundance of Arsenic] which results in increased expression of TLE3 mRNA (PMID 39836092)
- [[sodium arsenite results in increased abundance of Arsenic] co-treated with [manganese chloride results in increased abundance of Manganese]] results in decreased expression of TLE4 mRNA (PMID 39836092)
- [[sodium arsenite results in increased abundance of Arsenic] co-treated with [manganese chloride results in increased abundance of Manganese]] results in decreased expression of TLL1 mRNA (PMID 39836092)
- [sodium arsenite results in increased abundance of Arsenic] which results in decreased expression of TLL1 mRNA (PMID 39836092)
- [[sodium arsenite results in increased abundance of Arsenic] co-treated with [manganese chloride results in increased abundance of Manganese]] results in increased expression of TLR3 mRNA (PMID 39836092)
- [sodium arsenite results in increased abundance of Arsenic] which results in increased expression of TLR3 mRNA (PMID 39836092)
- [sodium arsenite results in increased abundance of Arsenic] which results in increased expression of TM2D2 mRNA (PMID 39836092)
- [sodium arsenite co-treated with Cadmium Chloride co-treated with chromic oxide co-treated with chromous chloride co-treated with lead acetate] results in decreased expression of TM4SF1 mRNA (PMID 12634122)
- [[sodium arsenite results in increased abundance of Arsenic] co-treated with [manganese chloride results in increased abundance of Manganese]] results in decreased expression of TM4SF1 mRNA (PMID 39836092)
- [sodium arsenite results in increased abundance of Arsenic] which results in decreased expression of TM4SF1 mRNA (PMID 39836092)
- [[sodium arsenite results in increased abundance of Arsenic] co-treated with [manganese chloride results in increased abundance of Manganese]] results in decreased expression of TM7SF3 mRNA (PMID 39836092)
- [sodium arsenite results in increased abundance of Arsenic] which results in decreased expression of TM7SF3 mRNA (PMID 39836092)
- [sodium arsenite results in increased abundance of Arsenic] which results in increased expression of TMA7 mRNA (PMID 39836092)
- [sodium arsenite co-treated with lead acetate] results in decreased expression of TMBIM6 protein (PMID 38072110)
- [[sodium arsenite results in increased abundance of Arsenic] co-treated with [manganese chloride results in increased abundance of Manganese]] results in increased expression of TMCO1 mRNA (PMID 39836092)
- [sodium arsenite results in increased abundance of Arsenic] which results in increased expression of TMCO1 mRNA (PMID 39836092)
- [sodium arsenite co-treated with Tretinoin] results in increased expression of TMED2 protein (PMID 39571964)
- [[sodium arsenite results in increased abundance of Arsenic] co-treated with [manganese chloride results in increased abundance of Manganese]] results in increased expression of TMED5 mRNA (PMID 39836092)
- [sodium arsenite results in increased abundance of Arsenic] which results in increased expression of TMEFF1 mRNA (PMID 39836092)
- [[sodium arsenite results in increased abundance of Arsenic] co-treated with [manganese chloride results in increased abundance of Manganese]] results in decreased expression of TMEFF2 mRNA (PMID 39836092)
- [sodium arsenite results in increased abundance of Arsenic] which results in decreased expression of TMEFF2 mRNA (PMID 39836092)
- [[sodium arsenite results in increased abundance of Arsenic] co-treated with [manganese chloride results in increased abundance of Manganese]] results in decreased expression of TMEM106B mRNA (PMID 39836092)
- [sodium arsenite results in increased abundance of Arsenic] which results in decreased expression of TMEM106B mRNA (PMID 39836092)
- [[sodium arsenite results in increased abundance of Arsenic] co-treated with [manganese chloride results in increased abundance of Manganese]] results in decreased expression of TMEM106C mRNA (PMID 39836092)
- [sodium arsenite results in increased abundance of Arsenic] which results in decreased expression of TMEM106C mRNA (PMID 39836092)
- [sodium arsenite results in increased abundance of Arsenic] which results in decreased expression of TMEM108 mRNA (PMID 39836092)
- [[sodium arsenite results in increased abundance of Arsenic] co-treated with [manganese chloride results in increased abundance of Manganese]] results in increased expression of TMEM115 mRNA (PMID 39836092)
- [sodium arsenite results in increased abundance of Arsenic] which results in increased expression of TMEM120A mRNA (PMID 39836092)
- [[sodium arsenite results in increased abundance of Arsenic] co-treated with [manganese chloride results in increased abundance of Manganese]] results in decreased expression of TMEM135 mRNA (PMID 39836092)
- [[sodium arsenite results in increased abundance of Arsenic] co-treated with [manganese chloride results in increased abundance of Manganese]] results in decreased expression of TMEM14A mRNA (PMID 39836092)
- [sodium arsenite results in increased abundance of Arsenic] which results in decreased expression of TMEM14A mRNA (PMID 39836092)
- [[sodium arsenite results in increased abundance of Arsenic] co-treated with [manganese chloride results in increased abundance of Manganese]] results in decreased expression of TMEM150A mRNA (PMID 39836092)
- [sodium arsenite results in increased abundance of Arsenic] which results in decreased expression of TMEM150A mRNA (PMID 39836092)
- [sodium arsenite results in increased abundance of Arsenic] which results in decreased expression of TMEM154 mRNA (PMID 39836092)
- [[sodium arsenite results in increased abundance of Arsenic] co-treated with [manganese chloride results in increased abundance of Manganese]] results in increased expression of TMEM161A mRNA (PMID 39836092)
- [sodium arsenite results in increased abundance of Arsenic] which results in increased expression of TMEM161A mRNA (PMID 39836092)
- [sodium arsenite results in increased abundance of Arsenic] which results in increased expression of TMEM167B mRNA (PMID 39836092)
- [sodium arsenite results in increased abundance of Arsenic] which results in increased expression of TMEM177 mRNA (PMID 39836092)
- [sodium arsenite results in increased abundance of Arsenic] which results in increased expression of TMEM181 mRNA (PMID 39836092)
- [[sodium arsenite results in increased abundance of Arsenic] co-treated with [manganese chloride results in increased abundance of Manganese]] results in increased expression of TMEM192 mRNA (PMID 39836092)
- [sodium arsenite results in increased abundance of Arsenic] which results in increased expression of TMEM192 mRNA (PMID 39836092)
